IL34: pathway-derived functional interactions
Reactome functional interaction network. Organism: Homo sapiens.

- IL34 acts on [catalysis, shared input] RPS27A, UBA52, UBB, UBC.
- IL34 acts on [catalysis] KRAS.
- IL34 is acted on by [expression control] GATA2.
- IL34 is functionally linked, without direction, to [same complex, shared input] CBL, CSF1, CSF1R, FYN, GAB2, GAB3, GRAP2, GRB2, HCK, INPP5D, INPPL1, LYN, PIK3CA, PIK3CB, PIK3CD, PIK3R1, PLCG2, PTPN11, PTPRZ1, SDC1, SHC1, SOS1, SRC, STAT1, STAT3, THOC5, YES1.